(Gal)1 (Galf)1 (GlcNAc)1 (Ser/Thr)1
KEGG glycan G08021

[Properties]
- Mass: 527.5 (Ser/Thr)
- Composition: (Gal)1 (Galf)1 (GlcNAc)1 (Ser/Thr)1

[Cross-references]
- CCSD
- GlyTouCan: G70158KQ
- JCGGDB: JCGG-STR001033
